A compound

[Properties]
Formula: C28H46O4
Exact mass: 446.3396
Mol weight: 446.6624

[Classification]
Lipids > ST  Sterol lipids > ST01 Sterols > ST0103 Ergosterols and C24-methyl derivatives

This compound is Stylisterol B.
KEGG compound C14158

[Cross-references]
PubChem: 7846970
ChEBI: 34984
LIPIDMAPS: LMST01031211
NIKKAJI: J2.131.239H
